Citalopram
Homo sapiens, Comparative Toxicogenomics Database, MeSH D015283

Citalopram results in decreased expression of mRNA:
- AURKA, BARD1, BIRC5, CCNA2, CCNE1, MYBL2 (PMID 28467792)
- ADIPOQ, FABP4, LPL (PMID 38643950)
- SLC2A3, TAGLN (PMID 17567588)
- AHR (PMID 24316275)

Citalopram results in increased expression of mRNA:
- FABP1, GDPD3, INHBE, NUPR1, SERPINA3 (PMID 17567588)
- HMGCS1, SCD (PMID 16324787)

Citalopram results in increased expression of protein:
- ABCC2 (PMID 12524417)
- POMC (PMID 20414043)
- PRL (PMID 19153152)

Citalopram results in decreased expression of protein:
- CAT (PMID 15309392)

Citalopram results in decreased activity of protein:
- CYP19A1 (PMID 26162595)

Citalopram binds to protein:
- HTR2C (PMID 18083778)

Citalopram results in increased cleavage of protein:
- PARP1 (PMID 10487422)

Citalopram affects the secretion of protein:
- PRL (PMID 17000009)

Interactions in context:
- Citalopram inhibits the reaction [Tetrachlorodibenzodioxin results in increased expression of AHR mRNA] (PMID 24316275)
- Citalopram inhibits the reaction [convulxin results in increased phosphorylation of AKT1 protein] (PMID 30592962)
- Citalopram results in increased cleavage of and results in increased activity of CASP3 protein (PMID 10487422)
- CYP2C19 protein polymorphism results in decreased methylation of Citalopram (PMID 12975335)
- CYP2C19 protein results in decreased methylation of Citalopram analog (PMID 9110356)
- CYP2D6 protein results in decreased methylation of Citalopram analog (PMID 9110356)
- CYP3A4 protein results in decreased methylation of Citalopram analog (PMID 9110356)
- Citalopram inhibits the reaction [convulxin promotes the reaction [FCER1G protein binds to SYK protein]] (PMID 30592962)
- GRIA1 polymorphism affects the susceptibility to Citalopram (PMID 19295509)
- GRIA3 polymorphism affects the susceptibility to Citalopram (PMID 19295509)
- GRIK2 polymorphism affects the susceptibility to Citalopram (PMID 19295509)
- GRIN3A polymorphism affects the susceptibility to Citalopram (PMID 19295509)
- Citalopram inhibits the reaction [convulxin results in increased phosphorylation of LAT protein] (PMID 30592962)
- Citalopram inhibits the reaction [Dexamethasone results in increased expression of NR3C1 mRNA] (PMID 24316275)
- Citalopram inhibits the reaction [convulxin results in increased phosphorylation of PRKCD protein] (PMID 30592962)
- SLC6A4 polymorphism inhibits the reaction [Citalopram affects the secretion of PRL protein] (PMID 17000009)
- Citalopram inhibits the reaction [SLC6A3 protein results in increased uptake of Dopamine] (PMID 31009648)
- SLC6A3 protein polymorphism affects the susceptibility to Citalopram (PMID 31009648)
- [SLC6A3 protein polymorphism affects the susceptibility to Citalopram] which affects the uptake of Dopamine (PMID 31009648)
- Citalopram binds to and results in decreased activity of SLC6A4 protein (PMID 16272152)
- Citalopram inhibits the reaction [convulxin promotes the reaction [SLC6A4 protein binds to SYK protein]] (PMID 30592962)
- Citalopram inhibits the reaction [SLC6A4 protein promotes the reaction [Dopamine results in increased activity of TAAR1 protein]] (PMID 17234900)
- Citalopram inhibits the reaction [SLC6A4 protein promotes the reaction [Methamphetamine results in increased activity of TAAR1 protein]] (PMID 17234900)
- Citalopram inhibits the reaction [SLC6A4 protein promotes the reaction [Octopamine results in increased activity of TAAR1 protein]] (PMID 17234900)
- Citalopram inhibits the reaction [SLC6A4 protein promotes the reaction [tryptamine results in increased activity of TAAR1 protein]] (PMID 17234900)
- Citalopram inhibits the reaction [SLC6A4 protein promotes the reaction [Tyramine results in increased activity of TAAR1 protein]] (PMID 17234900)
- SLC6A4 promoter polymorphism affects the susceptibility to Citalopram (PMID 14624186)
- Citalopram results in increased cleavage of and results in increased activity of SREBF1 protein (PMID 16324787)
- Citalopram results in increased cleavage of and results in increased activity of SREBF2 protein (PMID 16324787)
- Citalopram inhibits the reaction [convulxin results in increased phosphorylation of SYK protein] (PMID 30592962)

Effects on cell and tissue processes:
- Citalopram results in increased apoptotic DNA fragmentation, in T-Lymphocytes, Cells, Cultured (PMID 9669204)
- Aurintricarboxylic Acid inhibits the reaction [Citalopram results in increased apoptotic process], in Lymphocytes (PMID 9443068)
- Citalopram results in increased apoptotic process, in Lymphocytes (PMID 9443068)
- Citalopram results in increased apoptotic process, in HL-60 Cells (PMID 10487422)
- Citalopram results in increased apoptotic process, in Lymphocytes, Cells, Cultured (PMID 8722508)
- Citalopram results in increased apoptotic process, in T-Lymphocytes, Cells, Cultured (PMID 9669204)
- Cycloheximide promotes the reaction [Citalopram results in increased apoptotic process], in Lymphocytes (PMID 9443068)
- Dactinomycin promotes the reaction [Citalopram results in increased apoptotic process], in Lymphocytes (PMID 9443068)
- Glutathione inhibits the reaction [Citalopram results in increased apoptotic process], in Lymphocytes (PMID 9443068)
- IL2 protein inhibits the reaction [Citalopram results in increased apoptotic process], in Lymphocytes (PMID 9443068)
- Citalopram results in decreased cell population proliferation, in HT29 Cells (PMID 25038229)
- Citalopram results in decreased cell population proliferation, in HCT116 Cells (PMID 25038229)
- Citalopram inhibits the reaction [Manganese results in increased filopodium assembly], in Blood Platelets (PMID 30592962)
- Citalopram results in increased filopodium assembly, in Blood Platelets (PMID 30592962)
- Citalopram results in increased negative regulation of cell population proliferation, in Cell Line, Tumor (PMID 28467792)
- Citalopram results in increased neutral lipid biosynthetic process, in Bone Marrow, Mesenchymal Stem Cells, Adipocytes (PMID 38643950)
- Citalopram inhibits the reaction [convulxin results in increased platelet aggregation], in Blood Platelets (PMID 30592962)
- [Ketanserin co-treated with Serotonin] affects the reaction [Citalopram inhibits the reaction [convulxin results in increased platelet aggregation]], in Blood Platelets (PMID 30592962)
- Thrombin inhibits the reaction [Citalopram inhibits the reaction [convulxin results in increased platelet aggregation]], in Blood Platelets (PMID 30592962)
- Citalopram results in increased positive regulation of lysosome organization, in Bone Marrow, Mesenchymal Stem Cells, Adipocytes (PMID 38643950)
- Citalopram results in decreased positive regulation of testosterone secretion, in Adrenal Cortex, Cell Line, Tumor (PMID 26162595)
- Citalopram results in increased response to oxidative stress, in HL-60 Cells (PMID 10487422)
- Citalopram inhibits the reaction [convulxin results in increased serotonin secretion], in Blood Platelets (PMID 30592962)
- Citalopram inhibits the reaction [convulxin results in increased substrate-dependent cell migration], in Blood Platelets (PMID 30592962)
